acetoacetate(out) + H(+)(out) = acetoacetate(in) + H(+)(in)
Rhea reaction RHEA:71775

Participants:
- acetoacetate (outside): CHEBI:13705; formula C4H5O3, charge -1; SMILES CC(=O)CC(=O)[O-]
- H(+) [hydron] (outside): CHEBI:15378; formula H, charge 1; SMILES [H+]
- acetoacetate (inside): CHEBI:13705; formula C4H5O3, charge -1; SMILES CC(=O)CC(=O)[O-]
- H(+) [hydron] (inside): CHEBI:15378; formula H, charge 1; SMILES [H+]
Reaction SMILES (left to right): CC(=O)CC(=O)[O-].[H+]>>CC(=O)CC(=O)[O-].[H+]
Status: approved, transport across a membrane, chemically balanced.
Cross-references: Reactome R-HSA-433698.5; Reactome R-HSA-9645220.5

Enzymes curated in Swiss-Prot (11 proteins, 7 organisms):
- Rattus norvegicus (Rat): Slc16a1, Monocarboxylate transporter 1 (P53987; physiological direction left-to-right and right-to-left; experimental; PMID:10417314, PMID:9639576); Slc16a7, Monocarboxylate transporter 2 (Q63344; experimental; PMID:10417314)
- Bos taurus (Bovine): SLC16A1, Monocarboxylate transporter 1 (Q3MHW6; physiological direction left-to-right and right-to-left; by similarity)
- Cricetulus longicaudatus (Long-tailed dwarf hamster): SLC16A1, Monocarboxylate transporter 1 (Q03064; physiological direction left-to-right and right-to-left; by similarity)
- Homo sapiens (Human): SLC16A7, Monocarboxylate transporter 2 (O60669; by similarity); SLC16A1, Monocarboxylate transporter 1 (P53985; physiological direction left-to-right and right-to-left; by similarity)
- Meriones unguiculatus (Mongolian jird) (Gerbillus unguiculatus): SLC16A1, Monocarboxylate transporter 1 (O35439; physiological direction left-to-right and right-to-left; by similarity); SLC16A7, Monocarboxylate transporter 2 (O35440; by similarity)
- Mesocricetus auratus (Golden hamster): SLC16A7, Monocarboxylate transporter 2 (P53988; by similarity)
- Mus musculus (Mouse): Slc16a7, Monocarboxylate transporter 2 (O70451; by similarity); Slc16a1, Monocarboxylate transporter 1 (P53986; physiological direction left-to-right and right-to-left; by similarity)

Literature: PMID:9639576, PMID:10417314
